Blosozumab (USAN)
KEGG drug D10094

Properties:
  Formula: C6424H9852N1684O2030S46
  Exact mass: 144538.6608
  Mol weight: 144628.09
  Type: Peptide Monoclonal antibody
  Sequence: (Heavy chain) QVQLVQSGAE VKKPGASVKV SCKVSGFPIK DTFQHWVRQA PGKGLEWMGW SDPEIGDTEY ASKFQGRVTM TEDTSTDTAY MELSSLRSED TAVYYCATGD TTYKFDFWGQ GTTVTVSSAS TKGPSVFPLA PCSRSTSEST AALGCLVKDY FPEPVTVSWN SGALTSGVHT FPAVLQSSGL YSLSSVVTVP SSSLGTKTYT CNVDHKPSNT KVDKRVESKY GPPCPPCPAP EFLGGPSVFL FPPKPKDTLM ISRTPEVTCV VVDVSQEDPE VQFNWYVDGV EVHNAKTKPR EEQFNSTYRV VSVLTVLHQD WLNGKEYKCK VSNKGLPSSI EKTISKAKGQ PREPQVYTLP PSQEEMTKNQ VSLTCLVKGF YPSDIAVEWE SNGQPENNYK TTPPVLDSDG SFFLYSRLTV DKSRWQEGNV FSCSVMHEAL HNHYTQKSLS LSLG (Light chain) DIQMTQSPSS LSASVGDRVT ITCKASQDVH TAVAWYQQKP GKAPKLLIYW ASTRWTGVPS RFSGSGSGTD FTLTISSLQP EDFATYYCQQ YSDYPWTFGG GTKVEIKRTV AAPSVFIFPP SDEQLKSGTA SVVCLLNNFY PREAKVQWKV DNALQSGNSQ ESVTEQDSKD STYSLSSTLT LSKADYEKHK VYACEVTHQG LSSPVTKSFN RGEC (Disulfide bridge: H22-H96, H132-L214, H145-H201, H224-H'224, H227-H'227, H259-H319, H365-H423, H'22-H'96, H'132-L'214, H'145-H'201, H'259-H'319, H'365-H'423, L23-L88, L134-L194, L'23-L'88, L'134-L'194)

Efficacy:
  Osteoporosis agent

Targets:
  SOST

Pathways of the targets:
  Wnt signaling pathway (hsa04310)

Classification:
  Target-based classification of drugs > Not elsewhere classified > Environmental information processing > Wnt signaling > SOST

Comment:
  Treatment of osteoporosis

Cross-references:
  CAS: 1132758-87-2
  PubChem: 135626813
